Curated chemical-gene interactions, Comparative Toxicogenomics Database
Organism: Homo sapiens

The compound results in increased activity of protein:
- MAPK8 (PMID 11051267)

The compound results in decreased activity of protein:
- PDE5A (PMID 11051267)

Compound: MY 5445 (MeSH C052490)
